Methylmercury (cpd19935) in ModelSEED biochemistry

formula CH3Hg, charge 1, mass 216.0; SMILES [CH3][Hg+]; InChIKey DBUXSCUEGJMZAE-UHFFFAOYSA-N

Synonyms: CH3Hg+; Methylmercury ion

KEGG C18672; MetaCyc CPD-21193

Formed in:
- Hg2+ + Methane => H+ + Methylmercury (rxn16180, EC 4.99.1.2)
Consumed in:
- GSH + Methylmercury <=> H+ + methylmercury-S-glutatione (rxn43988)